TreR regulon
Clostridium perfringens ATCC 13124, RegPrecise 3

Biological process: Trehalose utilization
Effector: Trehalose-6-phosphate
Regulator family: GntR/Others
Regulator locus tag: CPF_0543
Regulog: TreR - Clostridia-1
Regulator type: Transcription factor
Regulation mode: repressor
Size: 2 genes in 2 operons
Method: comparative genomics reconstruction; positions are relative to the first gene's start codon

Regulated operons:
Operon treA
  Site: AACTTATACGTACAAGTT at -34 (score 5.9)
  treA (CPF_0542): Trehalose-6-phosphate hydrolase (EC 3.2.1.93)
Operon treP
  Sites: AACATATACGTATATGTT at -63 (score 4.8); AAGATATACGTACAAGTT at -32 (score 5.3)
  treP (CPF_0541): Trehalose-specific PTS system, EIIABC component (EC 2.7.1.69)
